Organism: Prochlorococcus marinus subsp. pastoris (strain CCMP1986 / NIES-2087 / MED4)

Sub-pathway: protoheme from protoporphyrin-IX
Step 1 of 1: Ferrochelatase, gene hemH (PMM0525), UniProt Q7V2F5, EC 4.98.1.1
  heme b + 2 H(+) = protoporphyrin IX + Fe(2+) [RHEA:22584]
  Location: Cytoplasm
  Evidence for the pathway: by sequence model

Pathway: protoheme biosynthesis (porphyrin-containing compound metabolism) in Prochlorococcus marinus subsp. pastoris (strain CCMP1986 / NIES-2087 / MED4).
